BIK: innate immunity interactions
Curated in InnateDB. Organism: Homo sapiens.

APP physically associates with BIK (physical association). protein array, PMID 21832049
BCL2L1 and BCL2 physically associate with BIK (physical association; BCL2 DNA). anti tag coimmunoprecipitation, melanoma cell line, PMID 22705850